Prolactin Receptor Signaling Is Essential for Perinatal Brown Adipocyte Function: A Role for Insulin-like Growth Factor-2
Prolactin Receptor Signaling Is Essential for Perinatal Brown Adipocyte Function: A Role for Insulin-like Growth Factor-2. Say Viengchareun, et al. PLoS One. 2008;3(2):e1535. PMC2212135, F6

. Proposed model of regulation of brown adipocyte function by PRL/JAK2/STAT5 /IGF-2 pathway.

Possible Homo sapiens genes, matched automatically to the figure's text: IGF2, PRLR, IGF1R, IGF2R, UCP1
